Relations of Homo sapiens CAP2 in Comparative Toxicogenomics Database, through Pathway Commons
Pathway Commons computed the links between genes from records about chemicals. Many just mean that two genes share a chemical or a treatment in the cited papers.

CAP2 has its expression controlled by ESR1 [PMID 14699072]; FGF2 [PMID 37664457]; NOG [PMID 27188386].
CAP2 is affected by 17beta-hydroxy-5alpha-androstan-3-one [PMID 29581250]; 2,2',4,4'-Tetrabromodiphenyl ether [PMID 31675489]; 2,4-dibromophenyl 2,4,6-tribromophenyl ether [PMID 31675489]; 2-methylcholine [PMID 21179406]; 3,3',5,5'-tetrabromobisphenol A [PMID 31675489]; AM-251 [PMID 16500647]; Delta(9)-tetrahydrocannabinol [PMID 18163980, 29691375]; FR900359 [PMID 37730182]; Lactic Acid [PMID 30851411]; Resveratrol [PMID 15280659]; Selenium [PMID 19244175]; acrylamide [PMID 32763439]; afimoxifene [PMID 21233418]; benzo[a]pyrene [PMID 22316170, 27901495]; bisphenol A [PMID 31675489, 37567409]; cadmium atom [PMID 35301059]; cadmium dichloride [PMID 24527689]; carbamazepine [PMID 25979313]; chloropicrin [PMID 26352163]; cisplatin [PMID 27392435]; copper(II) sulfate [PMID 19549813]; coumarin [PMID 35688186]; cyclosporin A [PMID 25562108]; decabromodiphenyl ether [PMID 31675489]; diethylstilbestrol [PMID 36621641].
CAP2 is affected by dorsomorphin [PMID 27188386]; doxorubicin [PMID 29803840]; entinostat [PMID 26272509, 27188386]; estrogen [PMID 21233418]; hydrogen peroxide [PMID 20044591]; nickel atom [PMID 24768652, 25583101]; paracetamol [PMID 21420995, 22230336, 29067470]; sunitinib [PMID 31533062]; tamoxifen; taurine [PMID 16579726]; triclosan [PMID 30510588]; urethane [PMID 28818685]; valproic acid [PMID 23179753, 24383497, 24935251, 25979313, 26272509, 27188386 and 2 more]; zoledronic acid [PMID 24714768].